# Benzene-1,2,4-triol
KEGG compound C02814
Also called: Hydroxyhydroquinone; 1,2,4-Benzenetriol; 1,2,4-Trihydroxybenzene; Hydroxyquinol

Properties
- Formula: C6H6O3
- Exact mass: 126.0317
- Mol weight: 126.11

Reactions
- 3,4-Dihydroxybenzoate + Oxygen + NADH + H+ <=> Benzene-1,2,4-triol + CO2 + NAD+ + H2O (R01629, EC 1.14.13.64, 1.13.11.-)
- 3,4-Dihydroxybenzoate + Oxygen + NADPH + H+ <=> Benzene-1,2,4-triol + CO2 + NADP+ + H2O (R01630, EC 1.14.13.64, 1.13.11.-)
- Benzene-1,2,4-triol + Oxygen <=> 2-Maleylacetate (R03891, EC 1.13.11.37)
- Benzene-1,2,4-triol + Oxygen <=> 3-Hydroxy-cis,cis-muconate (R04061, EC 1.13.11.37)
- Resorcinol + Oxygen + NADPH + H+ <=> Benzene-1,2,4-triol + NADP+ + H2O (R05249, EC 1.14.13.219)
- 4-Nitrocatechol + Oxygen + 3 H+ <=> Benzene-1,2,4-triol + Nitrite + H2O (R05265, EC 1.14.-.-)
- 2-Hydroxy-1,4-benzoquinone + NADH + H+ <=> Benzene-1,2,4-triol + NAD+ (R05399, EC 1.6.5.7)
- Hydroquinone + NADPH + H+ + Oxygen <=> Benzene-1,2,4-triol + NADP+ + H2O (R06851, EC 1.14.13.-)
- Benzene-1,2,4-triol <=> 2-Hydroxy-1,4-benzoquinone (R06853, EC 1.1.-.-)
- 4-Aminocatechol + H2O <=> Benzene-1,2,4-triol + Ammonia (R09285)
- Aminohydroquinone + H2O <=> Benzene-1,2,4-triol + Ammonia (R09287)
- Resorcinol + NADH + H+ + Oxygen <=> Benzene-1,2,4-triol + NAD+ + H2O (R11347, EC 1.14.13.220)
- Resorcinol + FADH2 + Oxygen <=> Benzene-1,2,4-triol + FAD + H2O (R11348, EC 1.14.14.27)

Pathways
- Chlorocyclohexane and chlorobenzene degradation (map00361)
- Benzoate degradation (map00362)
- Aminobenzoate degradation (map00627)
- Metabolic pathways (map01100)
- Microbial metabolism in diverse environments (map01120)
- Chemical carcinogenesis - reactive oxygen species (map05208)

Cross-references
- CAS: 533-73-3
- PubChem: 5764
- ChEBI: 16971
- KNApSAcK: C00031480
- PDB-CCD: HQN[PDBj]
- J-GLOBAL: J6.333I
